Reaction class: N1a-N1d:*+*+*-C1a+C1a+C1a:C1b-C1b
KEGG reaction class RC01974 (atom-type changes at the reaction centre, the different atoms and the matched atoms)

## Substrate-product pairs
* Glycine / Betaine
* Protein lysine / Protein N6,N6,N6-trimethyl-L-lysine
* Diacylglyceryl-2-aminoethylphosphonate / Diacylglyceryl-N-trimethyl-2-aminoethylphosphonate
* [Ribulose-1,5-bisphosphate carboxylase]-L-lysine / [Ribulose-1,5-bisphosphate carboxylase]-N6,N6,N6-trimethyl-L-lysine
* Ornithine lipid / N,N,N-Trimethylornithine lipid

## Reactions
* Diacylglyceryl-2-aminoethylphosphonate <=> Diacylglyceryl-N-trimethyl-2-aminoethylphosphonate (R04923)
* 3 S-Adenosyl-L-methionine + [Ribulose-1,5-bisphosphate carboxylase]-L-lysine + H+ <=> 3 S-Adenosyl-L-homocysteine + [Ribulose-1,5-bisphosphate carboxylase]-N6,N6,N6-trimethyl-L-lysine (R05179)
* 3 S-Adenosyl-L-methionine + Glycine <=> 3 S-Adenosyl-L-homocysteine + Betaine (R10062)
* 3 S-Adenosyl-L-methionine + Ornithine lipid <=> 3 S-Adenosyl-L-homocysteine + N,N,N-Trimethylornithine lipid (R11797)
* Protein N6,N6,N6-trimethyl-L-lysine + 3 2-Oxoglutarate + 3 Oxygen <=> Protein lysine + 3 Succinate + 3 Formaldehyde + 3 CO2 (R12461)

## Pathways
* Phosphonate and phosphinate metabolism (rn00440)
* Metabolic pathways (rn01100)

## Orthologs
* [ribulose-bisphosphate carboxylase]/[fructose-bisphosphate aldolase]-lysine N-methyltransferase [EC:2.1.1.127 2.1.1.259] (K00592)
* ornithine lipid N-methyltransferase [EC:2.1.1.344] (K22309)
